Reaction: H2O + Chitobiose <-> 2 N-Acetyl-D-glucosamine (SABIO-RK)

Serratia marcescens: chitinase (EC 3.2.1.14), chiA (P07254), chiB (P11797). Source: Kinetic evidence related to substrate-assisted catalysis of family 18 chitinases (PMID 15178342).
  H2O + Chitobiose => N-Acetyl-D-glucosamine; rate law Competitive substrate inhibition; pH 6; concentration(Chitobiose) 2e-05 to 0.0002 M, kcat 34.9 s^-1, kcat/Km(Chitobiose) 5.894e+05 M^-1 s^-1, Km(Chitobiose) 5.9e-05 ± 7e-06 M
Serratia marcescens: chitinase (EC 3.2.1.14), chiB (P11797), chiA (P07254). Source: Kinetic evidence related to substrate-assisted catalysis of family 18 chitinases (PMID 15178342).
  H2O + Chitobiose => N-Acetyl-D-glucosamine; rate law Michaelis-Menten; pH 6; kcat 1.2 ± 0.3 s^-1, kcat/Km(Chitobiose) 1900 ± 100 M^-1 s^-1, concentration(Chitobiose) 2e-05 to 0.0002 M, Km(Chitobiose) 0.0006 ± 0.0002 M
  Chitobiose + H2O => N-Acetyl-D-glucosamine; rate law Competitive substrate inhibition; pH 6; kcat 0.11 ± 0.01 s^-1, concentration(Chitobiose) 2e-05 to 0.0002 M, kcat/Km(Chitobiose) 1800 ± 100 M^-1 s^-1, Km(Chitobiose) 6.3e-05 ± 6e-06 M